Phosphatidylserine synthase 2 (gene PTDSS2, UniProt Q9BVG9, HMDBP02960, locus 11p15.5); also called PSS-2, PtdSer synthase 2, Serine-exchange enzyme II

Organism: Homo sapiens
Type: enzyme
EC: 2.7.8.29
Location: Membrane; Multi-pass membrane protein
General function: Involved in phosphatidylserine biosynthetic process
Specific function: Catalyzes a base-exchange reaction in which the polar head group of phosphatidylethanolamine (PE) or phosphatidylcholine (PC) is replaced by L-serine. PTDSS2 is specific for phosphatatidylethanolamine and does not act on phosphatidylcholine.
Domains: PSS (PF03034)

Reactions:
L-1-phosphatidylethanolamine + Serine = L-1-phosphatidylserine + Ethanolamine (experimental data)

Pathways:
Glycerophospholipid metabolism (map00564); phosphatidylserine biosynthesis; Phospholipid Biosynthesis (SMP00025)

Associated metabolites:
Phosphatidylinositol-3,4,5-trisphosphate; PI(16:0/16:0); PI(16:0/16:1(9Z)); PI(16:0/16:2(9Z,12Z)); PI(16:0/18:0); PI(16:0/18:1(11Z)); PI(16:0/18:1(9Z)); PI(16:0/18:2(9Z,12Z)); PI(16:0/20:0); PI(16:0/20:2(11Z,14Z)); PI(16:0/20:3(5Z,8Z,11Z)); PI(16:0/20:3(8Z,11Z,14Z)); PI(16:0/20:4(5Z,8Z,11Z,14Z)); PI(16:0/20:4(8Z,11Z,14Z,17Z)); PI(16:0/22:2(13Z,16Z)); PI(16:0/22:3(10Z,13Z,16Z)); PI(16:0/22:4(10Z,13Z,16Z,19Z)); PI(16:0/22:4(7Z,10Z,13Z,16Z)); PI(16:0/22:5(4Z,7Z,10Z,13Z,16Z)); PI(16:0/22:5(7Z,10Z,13Z,16Z,19Z)); PI(16:1(9Z)/16:0); PI(16:1(9Z)/16:1(9Z)); PI(16:1(9Z)/18:0); PI(16:1(9Z)/18:1(11Z)); PI(16:1(9Z)/18:1(9Z)); PI(16:2(9Z,12Z)/16:0); PI(16:2(9Z,12Z)/18:0); PI(16:2(9Z,12Z)/22:3(10Z,13Z,16Z)); PI(18:0/16:0); PI(18:0/16:1(9Z)); PI(18:0/16:2(9Z,12Z)); PI(18:0/18:0); PI(18:0/18:2(9Z,12Z)); PI(18:0/18:3(6Z,9Z,12Z)); PI(18:0/18:3(9Z,12Z,15Z)); PI(18:0/20:2(11Z,14Z)); PI(18:0/20:3(5Z,8Z,11Z)); PI(18:0/20:3(8Z,11Z,14Z)); PI(18:0/20:4(5Z,8Z,11Z,14Z)); PI(18:0/20:4(8Z,11Z,14Z,17Z)); PI(18:0/22:4(10Z,13Z,16Z,19Z)); PI(18:0/22:4(7Z,10Z,13Z,16Z)); PI(18:0/22:5(4Z,7Z,10Z,13Z,16Z)); PI(18:0/22:5(7Z,10Z,13Z,16Z,19Z)); PI(18:0/22:6(4Z,7Z,10Z,13Z,16Z,19Z)); PI(18:1(11Z)/16:0); PI(18:1(11Z)/16:1(9Z)); PI(18:1(11Z)/18:1(11Z)); PI(18:1(11Z)/18:1(9Z)); PI(18:1(11Z)/18:2(9Z,12Z)); PI(18:1(11Z)/18:3(6Z,9Z,12Z)); PI(18:1(11Z)/18:3(9Z,12Z,15Z)); PI(18:1(11Z)/20:1(11Z)); PI(18:1(11Z)/20:3(5Z,8Z,11Z)); PI(18:1(11Z)/20:3(8Z,11Z,14Z)); PI(18:1(11Z)/20:4(5Z,8Z,11Z,14Z)); PI(18:1(11Z)/20:4(8Z,11Z,14Z,17Z)); PI(18:1(9Z)/16:0); PI(18:1(9Z)/16:1(9Z)); PI(18:1(9Z)/18:1(11Z)); PI(18:1(9Z)/18:1(9Z)); PI(18:1(9Z)/18:2(9Z,12Z)); PI(18:1(9Z)/18:3(6Z,9Z,12Z)); PI(18:1(9Z)/18:3(9Z,12Z,15Z)); PI(18:1(9Z)/20:1(11Z)); PI(18:1(9Z)/20:3(5Z,8Z,11Z)); PI(18:1(9Z)/20:3(8Z,11Z,14Z)); PI(18:1(9Z)/20:4(5Z,8Z,11Z,14Z)); PI(18:1(9Z)/20:4(8Z,11Z,14Z,17Z)); PI(18:2(9Z,12Z)/16:0); PI(18:2(9Z,12Z)/18:0); PI(18:2(9Z,12Z)/18:1(11Z)); PI(18:2(9Z,12Z)/18:1(9Z)); PI(18:2(9Z,12Z)/18:2(9Z,12Z)); PI(18:2(9Z,12Z)/20:0); PI(18:2(9Z,12Z)/20:1(11Z)); PI(18:2(9Z,12Z)/20:2(11Z,14Z)); PI(18:2(9Z,12Z)/20:3(5Z,8Z,11Z)); PI(18:2(9Z,12Z)/20:3(8Z,11Z,14Z)); PI(18:2(9Z,12Z)/22:2(13Z,16Z)); PI(18:2(9Z,12Z)/22:3(10Z,13Z,16Z)); PI(18:3(6Z,9Z,12Z)/18:0); PI(18:3(6Z,9Z,12Z)/18:1(11Z)); PI(18:3(6Z,9Z,12Z)/18:1(9Z)); PI(18:3(6Z,9Z,12Z)/22:3(10Z,13Z,16Z)); PI(18:3(9Z,12Z,15Z)/18:0); PI(18:3(9Z,12Z,15Z)/18:1(11Z)); PI(18:3(9Z,12Z,15Z)/18:1(9Z)); PI(18:3(9Z,12Z,15Z)/22:3(10Z,13Z,16Z)); PI(20:0/16:0); PI(20:0/18:2(9Z,12Z)); PI(20:0/20:3(8Z,11Z,14Z)); PI(20:0/20:4(5Z,8Z,11Z,14Z)); PI(20:1(11Z)/18:1(11Z)); PI(20:1(11Z)/18:1(9Z)); PI(20:1(11Z)/18:2(9Z,12Z)); PI(20:1(11Z)/20:4(5Z,8Z,11Z,14Z)); PI(20:1(11Z)/20:4(8Z,11Z,14Z,17Z)); PI(20:2(11Z,14Z)/16:0); PI(20:2(11Z,14Z)/18:0); PI(20:2(11Z,14Z)/18:2(9Z,12Z)); PI(20:2(11Z,14Z)/20:2(11Z,14Z)); PI(20:3(5Z,8Z,11Z)/16:0); PI(20:3(5Z,8Z,11Z)/18:0); PI(20:3(5Z,8Z,11Z)/18:1(11Z)); PI(20:3(5Z,8Z,11Z)/18:1(9Z)); PI(20:3(5Z,8Z,11Z)/18:2(9Z,12Z)); PI(20:3(5Z,8Z,11Z)/20:3(5Z,8Z,11Z)); PI(20:3(5Z,8Z,11Z)/20:3(8Z,11Z,14Z)); PI(20:3(8Z,11Z,14Z)/16:0); PI(20:3(8Z,11Z,14Z)/18:0); PI(20:3(8Z,11Z,14Z)/18:1(11Z)); PI(20:3(8Z,11Z,14Z)/18:1(9Z)); PI(20:3(8Z,11Z,14Z)/18:2(9Z,12Z)); PI(20:3(8Z,11Z,14Z)/20:3(5Z,8Z,11Z)); PI(20:3(8Z,11Z,14Z)/20:3(8Z,11Z,14Z)); PI(20:4(5Z,8Z,11Z,14Z)/16:0); PI(20:4(5Z,8Z,11Z,14Z)/18:0); PI(20:4(5Z,8Z,11Z,14Z)/18:1(11Z)); PI(20:4(5Z,8Z,11Z,14Z)/18:1(9Z)); PI(20:4(5Z,8Z,11Z,14Z)/20:0); PI(20:4(5Z,8Z,11Z,14Z)/20:1(11Z)); PI(20:4(8Z,11Z,14Z,17Z)/16:0); PI(20:4(8Z,11Z,14Z,17Z)/18:0); PI(20:4(8Z,11Z,14Z,17Z)/18:1(11Z)); PI(20:4(8Z,11Z,14Z,17Z)/18:1(9Z)); PI(20:4(8Z,11Z,14Z,17Z)/20:0); PI(20:4(8Z,11Z,14Z,17Z)/20:1(11Z)); PI(22:2(13Z,16Z)/16:0); PI(22:2(13Z,16Z)/18:2(9Z,12Z)); PI(22:3(10Z,13Z,16Z)/16:0); PI(22:3(10Z,13Z,16Z)/16:2(9Z,12Z)); PI(22:3(10Z,13Z,16Z)/18:2(9Z,12Z)); PI(22:3(10Z,13Z,16Z)/18:3(6Z,9Z,12Z)); PI(22:3(10Z,13Z,16Z)/18:3(9Z,12Z,15Z)); PI(22:4(10Z,13Z,16Z,19Z)/16:0); PI(22:4(10Z,13Z,16Z,19Z)/18:0); PI(22:4(7Z,10Z,13Z,16Z)/16:0); PI(22:4(7Z,10Z,13Z,16Z)/18:0); PI(22:5(4Z,7Z,10Z,13Z,16Z)/16:0); PI(22:5(4Z,7Z,10Z,13Z,16Z)/18:0); PI(22:5(7Z,10Z,13Z,16Z,19Z)/16:0); PI(22:5(7Z,10Z,13Z,16Z,19Z)/18:0); PI(22:6(4Z,7Z,10Z,13Z,16Z,19Z)/18:0); PIP(16:0/22:4(10Z,13Z,16Z,19Z)); PIP(16:0/18:0); PIP(16:0/18:1(11Z)); PIP[3'](16:0/18:1(9Z)); PIP(16:0/18:2(9Z,12Z)); PIP(16:0/20:1(11Z)); PIP(16:0/20:2(11Z,14Z)); PIP(16:0/20:3(5Z,8Z,11Z)); PIP(16:0/20:3(8Z,11Z,14Z)); PIP(16:0/20:4(5Z,8Z,11Z,14Z)); PIP(16:0/20:4(8Z,11Z,14Z,17Z)); PIP(16:0/22:2(13Z,16Z)); PIP(16:0/22:4(7Z,10Z,13Z,16Z)); PIP(16:0/22:5(4Z,7Z,10Z,13Z,16Z)); PIP(16:0/22:5(7Z,10Z,13Z,16Z,19Z)); PIP(16:1(9Z)/16:1(9Z)); PIP(16:1(9Z)/18:0); PIP(16:1(9Z)/18:1(11Z)); PIP(16:1(9Z)/18:1(9Z)); PIP(16:2(9Z,12Z)/16:0); PIP(16:2(9Z,12Z)/18:0); PIP(16:2(9Z,12Z)/22:3(10Z,13Z,16Z)); PIP(18:0/16:0); PIP(18:0/16:1(9Z)); PIP(18:0/16:2(9Z,12Z)); PIP(18:0/18:1(11Z)); PIP(18:0/18:1(9Z)); PIP(18:0/18:2(9Z,12Z)); PIP(18:0/18:3(6Z,9Z,12Z)); PIP(18:0/18:3(9Z,12Z,15Z)); PIP(18:0/20:3(5Z,8Z,11Z)); PIP(18:0/20:3(8Z,11Z,14Z)); PIP(18:0/20:4(5Z,8Z,11Z,14Z)); PIP(18:0/20:4(8Z,11Z,14Z,17Z)); PIP(18:1(11Z)/16:0); PIP(18:1(11Z)/16:1(9Z)); PIP(18:1(11Z)/18:0); PIP(18:1(11Z)/18:1(11Z)); PIP(18:1(11Z)/18:1(9Z)); PIP(18:1(11Z)/18:2(9Z,12Z)); PIP(18:1(11Z)/18:3(6Z,9Z,12Z)); PIP(18:1(11Z)/20:3(5Z,8Z,11Z)); PIP(18:1(11Z)/20:3(8Z,11Z,14Z)); PIP(18:1(11Z)/20:4(5Z,8Z,11Z,14Z)); PIP(18:1(11Z)/20:4(8Z,11Z,14Z,17Z)); PIP(18:1(15Z)/20:1(11Z)); PIP(18:1(9Z)/16:0); PIP(18:1(9Z)/16:1(9Z)); PIP(18:1(9Z)/18:0); PIP(18:1(9Z)/18:1(11Z)); PIP(18:1(9Z)/18:1(9Z)); PIP(18:1(9Z)/18:2(9Z,12Z)); PIP(18:1(9Z)/20:1(11Z)); PIP(18:1(9Z)/20:3(5Z,8Z,11Z)); PIP(18:1(9Z)/20:3(8Z,11Z,14Z)); PIP(18:1(9Z)/20:4(5Z,8Z,11Z,14Z)); PIP(18:1(9Z)/20:4(8Z,11Z,14Z,17Z)); PIP(18:1(9Z)/18:3(6Z,9Z,12Z)); PIP(18:2(9Z,12Z)/16:0); PIP(18:2(9Z,12Z)/18:0); PIP(18:2(9Z,12Z)/18:1(11Z)); PIP(18:2(9Z,12Z)/18:1(9Z)); PIP(18:2(9Z,12Z)/18:2(9Z,12Z)); PIP(18:2(9Z,12Z)/20:0); PIP(18:2(9Z,12Z)/20:1(11Z)); PIP(18:2(9Z,12Z)/20:2(11Z,14Z)); PIP(18:2(9Z,12Z)/20:3(5Z,8Z,11Z)); PIP(18:2(9Z,12Z)/20:3(8Z,11Z,14Z)); PIP(18:3(6Z,9Z,12Z)/18:0); PIP(18:3(6Z,9Z,12Z)/18:1(11Z)); PIP(18:3(6Z,9Z,12Z)/18:1(9Z)); PIP(18:3(9Z,12Z,15Z)/18:0); PIP(20:0/18:2(9Z,12Z)); PIP(20:1(11Z)/16:0); PIP(20:1(11Z)/18:1(11Z)); PIP(20:1(11Z)/18:1(9Z)); PIP(20:1(11Z)/18:2(9Z,12Z)); PIP(20:2(11Z,14Z)/18:0); PIP(20:2(11Z,14Z)/16:0); PIP(20:2(11Z,14Z)/18:2(9Z,12Z)); PIP(20:3(5Z,8Z,11Z)/16:0); PIP(20:3(5Z,8Z,11Z)/18:0); PIP(20:3(5Z,8Z,11Z)/18:1(11Z)); PIP(20:3(5Z,8Z,11Z)/18:1(9Z)); PIP(20:3(5Z,8Z,11Z)/18:2(9Z,12Z)); PIP(20:3(8Z,11Z,14Z)/16:0); PIP(20:3(8Z,11Z,14Z)/18:0); PIP(20:3(8Z,11Z,14Z)/18:1(11Z)); PIP(20:3(8Z,11Z,14Z)/18:1(9Z)); PIP(20:3(8Z,11Z,14Z)/18:2(9Z,12Z)); PIP(20:4(5Z,8Z,11Z,14Z)/16:0); PIP(20:4(5Z,8Z,11Z,14Z)/18:0); PIP(20:4(5Z,8Z,11Z,14Z)/18:1(11Z)); PIP(20:4(5Z,8Z,11Z,14Z)/18:1(9Z)); PIP(20:4(8Z,11Z,14Z,17Z)/16:0); PIP(20:4(8Z,11Z,14Z,17Z)/18:0); PIP(20:4(8Z,11Z,14Z,17Z)/18:1(11Z)); PIP(20:4(8Z,11Z,14Z,17Z)/18:1(9Z)); PIP(22:2(13Z,16Z)/16:0); PIP(22:3(10Z,13Z,16Z)/16:2(9Z,12Z)); PIP(22:4(10Z,13Z,16Z,19Z)/16:0); PIP(22:4(7Z,10Z,13Z,16Z)/16:0); PIP(22:5(4Z,7Z,10Z,13Z,16Z)/16:0); PIP(22:5(7Z,10Z,13Z,16Z,19Z)/16:0); PIP2(16:0/16:0); PIP2(16:0/16:1(9Z)); PIP2(16:0/16:2(9Z,12Z)); PIP2(16:0/18:0); PIP2(16:0/18:1(11Z)); PIP2(16:0/18:1(9Z)); PIP2(16:0/18:2(9Z,12Z)); PIP2(16:0/20:1(11Z)); PIP2(16:0/20:2(11Z,14Z)); PIP2(16:0/20:3(5Z,8Z,11Z)); PIP2(16:0/20:3(8Z,11Z,14Z)); PIP2(16:0/20:4(5Z,8Z,11Z,14Z)); PIP2(16:0/20:4(8Z,11Z,14Z,17Z)); PIP2(16:0/22:2(13Z,16Z)); PIP2(16:0/22:3(10Z,13Z,16Z)); PIP2(16:0/22:4(10Z,13Z,16Z,19Z)); PIP2(16:0/22:4(7Z,10Z,13Z,16Z)); PIP2(16:0/22:5(4Z,7Z,10Z,13Z,16Z)); PIP2(16:0/22:5(7Z,10Z,13Z,16Z,19Z)); PIP2(16:1(9Z)/16:0); PIP2(16:1(9Z)/16:1(9Z)); PIP2(16:1(9Z)/18:0); PIP2(16:1(9Z)/18:1(11Z)); PIP2(16:1(9Z)/18:1(9Z)); PIP2(16:2(9Z,12Z)/16:0); PIP2(16:2(9Z,12Z)/18:0); PIP2(16:2(9Z,12Z)/22:3(10Z,13Z,16Z)); PIP2(18:0/16:0); PIP2(18:0/16:1(9Z)); PIP2(18:0/16:2(9Z,12Z)); PIP2(18:0/18:1(11Z)); PIP2(18:0/18:1(9Z)); PIP2(18:0/18:2(9Z,12Z)); PIP2(18:0/18:3(6Z,9Z,12Z)); PIP2(18:0/18:3(9Z,12Z,15Z)); PIP2(18:0/20:2(11Z,14Z)); PIP2(18:0/20:3(5Z,8Z,11Z)); PIP2(18:0/20:3(8Z,11Z,14Z)); PIP2(18:0/20:4(5Z,8Z,11Z,14Z)); PIP2(18:0/20:4(8Z,11Z,14Z,17Z)); PIP2(18:1(11Z)/16:0); PIP2(18:1(11Z)/16:1(9Z)); PIP2(18:1(11Z)/18:0); PIP2(18:1(11Z)/18:1(11Z)); PIP2(18:1(11Z)/18:1(9Z)); PIP2(18:1(11Z)/18:2(9Z,12Z)); PIP2(18:1(11Z)/18:3(6Z,9Z,12Z)); PIP2(18:1(11Z)/18:3(9Z,12Z,15Z)); PIP2(18:1(11Z)/20:1(11Z)); PIP2(18:1(11Z)/20:3(5Z,8Z,11Z)); PIP2(18:1(11Z)/20:3(8Z,11Z,14Z)); PIP2(18:1(11Z)/20:4(5Z,8Z,11Z,14Z)); PIP2(18:1(11Z)/20:4(8Z,11Z,14Z,17Z)); PIP2(18:1(9Z)/16:0); PIP2(18:1(9Z)/16:1(9Z)); PIP2(18:1(9Z)/18:0); PIP2(18:1(9Z)/18:1(11Z)); PIP2(18:1(9Z)/18:1(9Z)); PIP2(18:1(9Z)/18:2(9Z,12Z)); PIP2(18:1(9Z)/18:3(6Z,9Z,12Z)); PIP2(18:1(9Z)/18:3(9Z,12Z,15Z)); PIP2(18:1(9Z)/20:1(11Z)); PIP2(18:1(9Z)/20:3(5Z,8Z,11Z)); PIP2(18:1(9Z)/20:3(8Z,11Z,14Z)); PIP2(18:1(9Z)/20:4(5Z,8Z,11Z,14Z)); PIP2(18:1(9Z)/20:4(8Z,11Z,14Z,17Z)); PIP2(18:2(9Z,12Z)/16:0); PIP2(18:2(9Z,12Z)/18:0); PIP2(18:2(9Z,12Z)/18:1(11Z)); PIP2(18:2(9Z,12Z)/18:1(9Z)); PIP2(18:2(9Z,12Z)/18:2(9Z,12Z)); PIP2(18:2(9Z,12Z)/20:0); PIP2(18:2(9Z,12Z)/20:1(11Z)); PIP2(18:2(9Z,12Z)/20:2(11Z,14Z)); PIP2(18:2(9Z,12Z)/20:3(5Z,8Z,11Z)); PIP2(18:2(9Z,12Z)/20:3(8Z,11Z,14Z)); PIP2(18:3(6Z,9Z,12Z)/18:0); PIP2(18:3(6Z,9Z,12Z)/18:1(11Z)); PIP2(18:3(6Z,9Z,12Z)/18:1(9Z)); PIP2(18:3(9Z,12Z,15Z)/18:0); PIP2(18:3(9Z,12Z,15Z)/18:1(11Z)); PIP2(18:3(9Z,12Z,15Z)/18:1(9Z)); PIP2(20:0/18:2(9Z,12Z)); PIP2(20:1(11Z)/16:0); PIP2(20:1(11Z)/18:1(11Z)); PIP2(20:1(11Z)/18:1(9Z)); PIP2(20:1(11Z)/18:2(9Z,12Z)); PIP2(20:2(11Z,14Z)/16:0); PIP2(20:2(11Z,14Z)/18:0); PIP2(20:2(11Z,14Z)/18:2(9Z,12Z)); PIP2(20:3(5Z,8Z,11Z)/16:0); PIP2(20:3(5Z,8Z,11Z)/18:0); PIP2(20:3(5Z,8Z,11Z)/18:1(11Z)); PIP2(20:3(5Z,8Z,11Z)/18:1(9Z)); PIP2(20:3(5Z,8Z,11Z)/18:2(9Z,12Z)); PIP2(20:3(8Z,11Z,14Z)/16:0); PIP2(20:3(8Z,11Z,14Z)/18:0); PIP2(20:3(8Z,11Z,14Z)/18:1(11Z)); PIP2(20:3(8Z,11Z,14Z)/18:1(9Z)); PIP2(20:3(8Z,11Z,14Z)/18:2(9Z,12Z)); PIP2(20:4(5Z,8Z,11Z,14Z)/16:0); PIP2(20:4(5Z,8Z,11Z,14Z)/18:0); PIP2(20:4(5Z,8Z,11Z,14Z)/18:1(11Z)); PIP2(20:4(5Z,8Z,11Z,14Z)/18:1(9Z)); PIP2(20:4(8Z,11Z,14Z,17Z)/16:0); PIP2(20:4(8Z,11Z,14Z,17Z)/18:0); PIP2(20:4(8Z,11Z,14Z,17Z)/18:1(11Z)); PIP2(20:4(8Z,11Z,14Z,17Z)/18:1(9Z)); PIP2(22:2(13Z,16Z)/16:0); PIP2(22:3(10Z,13Z,16Z)/16:0); PIP2(22:3(10Z,13Z,16Z)/16:2(9Z,12Z)); PIP2(22:4(10Z,13Z,16Z,19Z)/16:0); PIP2(22:4(7Z,10Z,13Z,16Z)/16:0); PIP2(22:5(4Z,7Z,10Z,13Z,16Z)/16:0); PIP2(22:5(7Z,10Z,13Z,16Z,19Z)/16:0); PIP3(16:0/16:0); PIP3(16:0/16:1(9Z)); PIP3(16:0/18:1(11Z)); PIP3(16:0/18:1(9Z)); PIP3(18:0/16:1(9Z)); PIP3(18:0/18:1(11Z)); PIP3(18:0/18:1(9Z)); PIP3(18:1(11Z)/18:1(11Z)); PIP3(18:1(11Z)/18:1(9Z)); PIP3(18:1(11Z)/20:3(5Z,8Z,11Z)); PIP3(18:1(11Z)/20:3(8Z,11Z,14Z)); PIP3(18:1(9Z)/18:1(11Z)); PIP3(18:1(9Z)/18:1(9Z)); PIP3(18:1(9Z)/20:3(5Z,8Z,11Z)); PIP3(18:1(9Z)/20:3(8Z,11Z,14Z)); PIP3(18:2(9Z,12Z)/20:1(11Z)); PS(18:0/18:1(9Z)); PS(18:0/20:0); PS(18:0/20:4(8Z,11Z,14Z,17Z)); PS(18:0/22:5(7Z,10Z,13Z,16Z,19Z)); PS(18:0/22:6(4Z,7Z,10Z,13Z,16Z,19Z)); PS(16:0/16:0) (PMID 12486725); PS(14:0/14:0); PS(14:0/14:1(9Z)); PS(14:0/16:0); PS(14:0/16:1(9Z)); PS(14:0/18:0); PS(14:0/18:1(9Z)); PS(14:0/18:2(9Z,12Z)); PS(14:0/18:3(9Z,12Z,15Z)); PS(14:0/20:3(8Z,11Z,14Z)); PS(14:0/20:4(5Z,8Z,11Z,14Z)); PS(14:0/22:6(4Z,7Z,10Z,13Z,16Z,19Z)); PS(14:1(9Z)/14:0); PS(14:1(9Z)/14:1(9Z)); PS(14:1(9Z)/16:0); PS(14:1(9Z)/16:1(9Z)); PS(14:1(9Z)/18:0); PS(14:1(9Z)/18:1(9Z)); PS(14:1(9Z)/18:2(9Z,12Z)); PS(14:1(9Z)/18:3(9Z,12Z,15Z)); PS(14:1(9Z)/20:3(8Z,11Z,14Z)); PS(14:1(9Z)/20:4(5Z,8Z,11Z,14Z)); PS(14:1(9Z)/22:6(4Z,7Z,10Z,13Z,16Z,19Z)); PS(16:0/14:0); PS(16:0/14:1(9Z)); PS(16:0/16:1(9Z)); PS(16:0/18:0); PS(16:0/18:1(9Z)); PS(16:0/18:2(9Z,12Z)); PS(16:0/18:3(9Z,12Z,15Z)); PS(16:0/20:3(8Z,11Z,14Z)); PS(16:0/20:4(5Z,8Z,11Z,14Z)); PS(16:0/22:6(4Z,7Z,10Z,13Z,16Z,19Z)); PS(16:1(9Z)/14:0); PS(16:1(9Z)/14:1(9Z)); PS(16:1(9Z)/16:0); PS(16:1(9Z)/16:1(9Z)); PS(16:1(9Z)/18:0); PS(16:1(9Z)/18:1(9Z)); PS(16:1(9Z)/18:2(9Z,12Z)); PS(16:1(9Z)/18:3(9Z,12Z,15Z)); PS(16:1(9Z)/20:3(8Z,11Z,14Z)); PS(16:1(9Z)/20:4(5Z,8Z,11Z,14Z)); PS(16:1(9Z)/22:6(4Z,7Z,10Z,13Z,16Z,19Z)); PS(18:0/14:0); PS(18:0/14:1(9Z)); PS(18:0/16:0); PS(18:0/16:1(9Z)); PS(18:0/18:0); PS(18:0/18:2(9Z,12Z)); PS(18:0/18:3(9Z,12Z,15Z)); PS(18:0/20:3(8Z,11Z,14Z)); PS(18:0/20:4(5Z,8Z,11Z,14Z)); PS(18:1(9Z)/14:0); PS(18:1(9Z)/14:1(9Z)); PS(18:1(9Z)/16:0); PS(18:1(9Z)/16:1(9Z)); PS(18:1(9Z)/18:0); PS(18:1(9Z)/18:1(9Z)); PS(18:1(9Z)/18:2(9Z,12Z)); PS(18:1(9Z)/18:3(9Z,12Z,15Z)); PS(18:1(9Z)/20:3(8Z,11Z,14Z)); PS(18:1(9Z)/20:4(5Z,8Z,11Z,14Z)); PS(18:1(9Z)/22:6(4Z,7Z,10Z,13Z,16Z,19Z)); PS(18:2(9Z,12Z)/14:0); PS(18:2(9Z,12Z)/14:1(9Z)); PS(18:2(9Z,12Z)/16:0); PS(18:2(9Z,12Z)/16:1(9Z)); PS(18:2(9Z,12Z)/18:0); PS(18:2(9Z,12Z)/18:1(9Z)); PS(18:2(9Z,12Z)/18:2(9Z,12Z)); PS(18:2(9Z,12Z)/18:3(9Z,12Z,15Z)); PS(18:2(9Z,12Z)/20:3(8Z,11Z,14Z)); PS(18:2(9Z,12Z)/20:4(5Z,8Z,11Z,14Z)); PS(18:2(9Z,12Z)/22:6(4Z,7Z,10Z,13Z,16Z,19Z)); PS(18:3(9Z,12Z,15Z)/14:0); PS(18:3(9Z,12Z,15Z)/14:1(9Z)); PS(18:3(9Z,12Z,15Z)/16:0); PS(18:3(9Z,12Z,15Z)/16:1(9Z)); PS(18:3(9Z,12Z,15Z)/18:0); PS(18:3(9Z,12Z,15Z)/18:1(9Z)); PS(18:3(9Z,12Z,15Z)/18:2(9Z,12Z)); PS(18:3(9Z,12Z,15Z)/18:3(9Z,12Z,15Z)); PS(18:3(9Z,12Z,15Z)/20:3(8Z,11Z,14Z)); PS(18:3(9Z,12Z,15Z)/20:4(5Z,8Z,11Z,14Z)); PS(18:3(9Z,12Z,15Z)/22:6(4Z,7Z,10Z,13Z,16Z,19Z)); PS(20:3(8Z,11Z,14Z)/14:0); PS(20:3(8Z,11Z,14Z)/14:1(9Z)); PS(20:3(8Z,11Z,14Z)/16:0); PS(20:3(8Z,11Z,14Z)/16:1(9Z)); PS(20:3(8Z,11Z,14Z)/18:0); PS(20:3(8Z,11Z,14Z)/18:1(9Z)); PS(20:3(8Z,11Z,14Z)/18:2(9Z,12Z)); PS(20:3(8Z,11Z,14Z)/18:3(9Z,12Z,15Z)); PS(20:3(8Z,11Z,14Z)/20:3(8Z,11Z,14Z)); PS(20:3(8Z,11Z,14Z)/20:4(5Z,8Z,11Z,14Z)); PS(20:3(8Z,11Z,14Z)/22:6(4Z,7Z,10Z,13Z,16Z,19Z)); PS(20:4(5Z,8Z,11Z,14Z)/14:0); PS(20:4(5Z,8Z,11Z,14Z)/14:1(9Z)); PS(20:4(5Z,8Z,11Z,14Z)/16:0); PS(20:4(5Z,8Z,11Z,14Z)/16:1(9Z)); PS(20:4(5Z,8Z,11Z,14Z)/18:0); PS(20:4(5Z,8Z,11Z,14Z)/18:1(9Z)); PS(20:4(5Z,8Z,11Z,14Z)/18:2(9Z,12Z)); PS(20:4(5Z,8Z,11Z,14Z)/18:3(9Z,12Z,15Z)); PS(20:4(5Z,8Z,11Z,14Z)/20:3(8Z,11Z,14Z)); PS(20:4(5Z,8Z,11Z,14Z)/20:4(5Z,8Z,11Z,14Z)); PS(20:4(5Z,8Z,11Z,14Z)/22:6(4Z,7Z,10Z,13Z,16Z,19Z)); PS(22:6(4Z,7Z,10Z,13Z,16Z,19Z)/14:0); PS(22:6(4Z,7Z,10Z,13Z,16Z,19Z)/14:1(9Z)); PS(22:6(4Z,7Z,10Z,13Z,16Z,19Z)/16:0); PS(22:6(4Z,7Z,10Z,13Z,16Z,19Z)/16:1(9Z)); PS(22:6(4Z,7Z,10Z,13Z,16Z,19Z)/18:0); PS(22:6(4Z,7Z,10Z,13Z,16Z,19Z)/18:1(9Z)); PS(22:6(4Z,7Z,10Z,13Z,16Z,19Z)/18:2(9Z,12Z)); PS(22:6(4Z,7Z,10Z,13Z,16Z,19Z)/18:3(9Z,12Z,15Z)); PS(22:6(4Z,7Z,10Z,13Z,16Z,19Z)/20:3(8Z,11Z,14Z)); PS(22:6(4Z,7Z,10Z,13Z,16Z,19Z)/20:4(5Z,8Z,11Z,14Z)); PS(22:6(4Z,7Z,10Z,13Z,16Z,19Z)/22:6(4Z,7Z,10Z,13Z,16Z,19Z)); Phosphatidylserine (PMID 12361952, 15052332, 12833164, 14984733, 17387686); L-Serine; Ethanolamine

Gene Ontology:
Biological process: phosphatidylserine biosynthetic process
Cellular component: endoplasmic reticulum membrane; integral to membrane
Molecular function: CDP-diacylglycerol-serine O-phosphatidyltransferase activity
Process: phosphatidylserine biosynthetic process; phosphatidylserine metabolic process; glycerophospholipid metabolic process; phospholipid metabolic process; organophosphate metabolic process; metabolic process

References:
PMID 19159218, PMID 15489334, PMID 18669648, PMID 18691976, PMID 19369195, PMID 17081983, PMID 18088087, PMID 17974005, PMID 19007248